MNXR100415: Glucosaminylphosphatidyl inositol acetyltransferase

Reaction: D-glucosaminylphosphatidylinositol + hexadecanoyl-CoA = CoA + G00145
Not balanced or not checked.
Compounds:
- D-glucosaminylphosphatidylinositol (MNXM1103955; biggM:gpail_hs), C17H28NO17P*2, charge 0, SMILES [*]C(=O)OC[C@H](COP(=O)([O-])O[C@@H]1[C@H](O)[C@H](O)[C@@H](O)[C@H](O)[C@H]1O[C@H]1O[C@H](CO)[C@@H](O)[C@H](O)[C@H]1[NH3+])OC([*])=O
- hexadecanoyl-CoA (MNXM1106160; chebi:57379), C37H62N7O17P3S, charge -4, SMILES CCCCCCCCCCCCCCCC(=O)SCCNC(=O)CCNC(=O)[C@H](O)C(C)(C)COP(=O)([O-])OP(=O)([O-])OC[C@H]1O[C@@H](N2C=NC3=C2N=CN=C3N)[C@H](O)[C@@H]1OP(=O)([O-])[O-]
- CoA (MNXM727276; chebi:57287), C21H32N7O16P3S, charge -4, SMILES CC(C)(COP(=O)([O-])OP(=O)([O-])OC[C@H]1O[C@@H](N2C=NC3=C2N=CN=C3N)[C@H](O)[C@@H]1OP(=O)([O-])[O-])[C@@H](O)C(=O)NCCC(=O)NCCS
- G00145 (MNXM7380; keggG:G00145)

The same reaction in each source database:
- BiGG GPIAT (Glucosaminylphosphatidyl inositol acetyltransferase): Coenzyme A + Glucosaminyl-acylphosphatidylinositol = Palmitoyl-CoA (n-C16:0CoA) + D-glucosaminylphosphatidylinositol
